Organism: Psychromonas ingrahamii 37
Source: RegPrecise 3
Regulator type: Transcription factor
Regulation mode: repressor (activator)
Size: 5 genes in 3 operons
Method: comparative genomics reconstruction; positions are relative to the first gene's start codon

Regulated operons:
- fbpA-fbpB-fbpC. Sites: AAATGGTAATGATTATCATTA at -62 (score 5.9); TAATGATTATCATTATTATTA at -56 (score 5.2); TATCGTGAATTATTACCATTT at -32 (score 4.5). Genes: fbpA (Ping_3007): Ferric iron ABC transporter, iron-binding protein; fbpB (Ping_3006): Ferric iron ABC transporter, permease protein; fbpC (Ping_3005): Ferric iron ABC transporter, ATP-binding protein.
- irpA. Sites: TTTTGATAATGATAATCAATA at -62 (score 4.7); TAATGATAATCAATACTATTC at -56 (score 4.9). Genes: irpA (Ping_0688): Iron-regulated protein A precursor.
- COG3205. Site: AAATGATAACAGTTATCATTT at -57 (score 6.2). Genes: COG3205 (Ping_0309): Predicted membrane protein.

Regulon: Fur regulon
Biological process: Iron homeostasis
Effector: Iron ion, (Fe2+)
Regulator family: FUR
Regulator locus tag: Ping_0873
Regulog: Fur - Psychromonadaceae/Aeromonadales
